Chlorocyclohexane and chlorobenzene degradation (pathway)

ModelSEED model template for Gram-negative bacteria, version 7. Each reaction is followed by the functional roles that bring it into a model.

2-Chloro-5-oxo-2,5-dihydrofuran-2-acetate <=> H+ + 3-Chloro-cis,cis-muconate (rxn02970; conditional)
H+ + 3-Chloro-cis,cis-muconate => CO2 + Cl- + Protoanemonin (rxn03691; conditional)
Cl- + trans-2-Chlorodienelactone <=> 2,5-Dichloro-cis,cis-muconate (rxn03693; conditional)
O2 + Quinol => H+ + 4-Hydroxymuconic semialdehyde (rxn03560; gapfilling)
H2O + NAD + 4-Hydroxymuconic semialdehyde <=> NADH + 2 H+ + Maleylacetate (rxn03551; conditional)
H2O + 4-Carboxymethylenebut-2-en-4-olide <=> H+ + Maleylacetate (rxn02747; conditional)
H2O + trans-4-Carboxymethylenebut-2-en-4-olide <=> H+ + Maleylacetate (rxn04653; conditional)
NADPH + O2 + H+ + Resorcin => H2O + NADP + Hydroxyquinol (rxn03563; conditional)
O2 + Hydroxyquinol => 2 H+ + Maleylacetate (rxn02745; conditional)
H2O + Chloroacetic acid <=> H+ + Cl- + Glycolate (rxn03599; conditional)
2,4-Dichloro-cis,cis-muconate <=> Cl- + trans-2-Chlorodienelactone (rxn03694; conditional)
Benzene hexachloride <=> H+ + Cl- + gamma-Pentachlorocyclohexene (rxn03687; conditional)
gamma-Pentachlorocyclohexene <=> H+ + Cl- + 1,3,4,6-Tetrachloro-1,4-cyclohexadiene (rxn03688; conditional)
H2O + 1,3,4,6-Tetrachloro-1,4-cyclohexadiene <=> H+ + Cl- + 2,4,5-Trichloro-2,5-cyclohexadiene-1-ol (rxn03670; conditional)
H2O + 2,4,5-Trichloro-2,5-cyclohexadiene-1-ol <=> H+ + Cl- + 2,5-Dichloro-2,5-cyclohexadiene-1,4-diol (rxn03671; conditional)
NAD + 2,5-Dichloro-2,5-cyclohexadiene-1,4-diol <=> NADH + H+ + 2,5-Dichlorohydroquinone (rxn03557; conditional)
2 GSH + 2,5-Dichlorohydroquinone <=> H+ + Cl- + Oxidized glutathione + Chloroquinol (rxn03581; conditional)
H+ + Cl- + Trichlorobenzene A <=> 1,3,4,6-Tetrachloro-1,4-cyclohexadiene (rxn03779; gapfilling)
NAD + 3,6-Dichloro-cis-1,2-dihydroxycyclohexa-3,5-diene <=> NADH + H+ + 3,6-Dichlorocatechol (rxn03698; conditional)
O2 + 3,6-Dichlorocatechol => 2 H+ + 2,5-Dichloro-cis,cis-muconate (rxn03709; gapfilling)
O2 + 2-Oxoglutarate + 2,4-D => CO2 + Succinate + Glyoxalate + 2,4-Dichlorophenol (rxn03719; gapfilling)
NADPH + O2 + H+ + 2,4-Dichlorophenol => H2O + NADP + 3,5-Dichlorocatechol (rxn02807; conditional)
O2 + 3,5-Dichlorocatechol => 2 H+ + 2,4-Dichloro-cis,cis-muconate (rxn03707; gapfilling)
NADH + O2 + H+ + p-Dichlorobenzene => NAD + 3,6-Dichloro-cis-1,2-dihydroxycyclohexa-3,5-diene (rxn03729; conditional)
NADH + O2 + H+ + 2,6-Dichlorophenol => H2O + NAD + 2,6-Dichlorohydroquinone (rxn03748; conditional)
H2O + O2 + 2,6-Dichlorohydroquinone => 2 H+ + Cl- + 2-Chloromaleylacetate (rxn03708; gapfilling)
H2O + cis-2-Chlorodienelactone <=> H+ + 2-Chloromaleylacetate (rxn03801; conditional)
cis-2-Chlorodienelactone <=> trans-2-Chlorodienelactone (rxn03142; conditional)
2 NADH + O2 + H+ + 2,4,6-Trichlorophenol => H2O + 2 NAD + Cl- + 2,6-Dichlorohydroquinone (rxn03749; conditional)
H2O + 2,6-Dichlorohydroquinone <=> Cl- + 6-Chlorohydroxyquinol (rxn03745; gapfilling)
5,6-Dichloro-1,3-cyclohexadiene <=> H+ + Cl- + Chlorobenzene (rxn03824; gapfilling)
O2 + 2 4-CPA => 2 Glyoxalate + 2 p-Chlorophenol (rxn03786; gapfilling)
NADPH + O2 + H+ + p-Chlorophenol => H2O + NADP + 4-Chlorocatechol (rxn03741; conditional)
O2 + 4-Chlorocatechol => 2 H+ + 3-Chloro-cis,cis-muconate (rxn02969; conditional)
NADH + O2 + H+ + Trichlorobenzene A => NAD + 3,4,6-Trichloro-cis-1,2-dihydroxycyclohexa-3,5-diene (rxn04646; conditional)
NAD + 3,4,6-Trichloro-cis-1,2-dihydroxycyclohexa-3,5-diene <=> NADH + H+ + 3,4,6-Trichlorocatechol (rxn04647; conditional)
O2 + 3,4,6-Trichlorocatechol => 2 H+ + 2,3,5-Trichloro-cis,cis-muconate (rxn04648; conditional)
H2O + 2,5-Dichloro-carboxymethylenebut-2-en-4-olide <=> H+ + 2,5-Dichloro-4-oxohex-2-enedioate (rxn04650; conditional)
2 NADH + H+ + 2,5-Dichloro-4-oxohex-2-enedioate <=> 2 NAD + Cl- + 2-Chloro-3-oxoadipate (rxn04663; conditional)
2,3,5-Trichloro-cis,cis-muconate <=> Cl- + 2,5-Dichloro-carboxymethylenebut-2-en-4-olide (rxn04649; conditional)
O2 + 3-Chlorocatechol => 2 H+ + 2-Chloro-cis,cis-muconate (rxn04654; conditional)
2-Chloro-cis,cis-muconate <=> Cl- + trans-4-Carboxymethylenebut-2-en-4-olide (rxn07169; conditional)
H+ + Cl- + Oxidized glutathione + Quinol <=> 2 GSH + Chloroquinol (rxn06893; conditional)
NADH + O2 + H+ + Chlorobenzene => NAD + 3-Chloro-cis-1,2-dihydroxycyclohexa-3,5-diene (rxn04671; conditional)
NAD + 3-Chloro-cis-1,2-dihydroxycyclohexa-3,5-diene <=> NADH + H+ + 3-Chlorocatechol (rxn04672; conditional)
2 NADPH + O2 + H+ + PCP => H2O + 2 NADP + Cl- + Tetrachlorohydroquinone (rxn06545; conditional)
2 GSH + Tetrachlorohydroquinone <=> H+ + Cl- + Oxidized glutathione + 2,3,6-Trichlorohydroquinone (rxn03702; gapfilling)
2 GSH + 2,3,6-Trichlorohydroquinone <=> H+ + Cl- + Oxidized glutathione + 2,6-Dichlorohydroquinone (rxn03703; gapfilling)
2-Chloro-5-oxo-2,5-dihydrofuran-2-acetate <=> H+ + Cl- + 4-Carboxymethylenebut-2-en-4-olide (rxn06711; gapfilling)
H2O + beta-BHC <=> H+ + Cl- + beta-2,3,4,5,6-Pentachlorocyclohexanol (rxn07484; conditional)
H2O + beta-2,3,4,5,6-Pentachlorocyclohexanol <=> H+ + Cl- + beta-2,3,5,6-Tetrachloro-1,4-cyclohexanediol (rxn07485; conditional)
O2 + 3-Chlorocatechol => H+ + 3-Chloro-2-hydroxymuconic semialdehyde (rxn07618; conditional)
NADH + O2 + H+ + 2,4,5-Trichlorophenoxyacetic acid => H2O + NAD + Glyoxalate + 2,4,5-Trichlorophenol (rxn11653; conditional)
2 NADH + O2 + H+ + 2,4,5-Trichlorophenol => H2O + 2 NAD + Cl- + 2,5-Dichlorohydroquinone (rxn03747; conditional)
2 NADH + O2 + H+ + 2,5-Dichlorohydroquinone => H2O + 2 NAD + Cl- + 5-Chloro-1,2,4-trihydroxybenzene (rxn03746; conditional)
5-Chloro-1,2,4-trihydroxybenzene <=> 2 H+ + Cl- + Hydroxybenzoquinone (rxn06908; conditional)
O2 + 4-Chlorocatechol => H+ + 5-Chloro-2-hydroxymuconic semialdehyde (rxn03706; conditional)
2,4,5-Trichloro-2,5-cyclohexadiene-1-ol <=> H+ + Cl- + 2,5-DCP (rxn03780; gapfilling)
H2O + Protoanemonin <=> H+ + cis-Acetylacrylate (rxn03800; conditional)
NADH + 2-Chloromaleylacetate <=> NAD + Cl- + Maleylacetate (rxn06904; conditional)